L-valine biosynthesis in Bacillus cereus (strain G9842)

Class: Amino-acid biosynthesis

Sub-pathway: L-valine from pyruvate
Step 3 of 4: Dihydroxy-acid dehydratase, gene ilvD (BCG9842_B3488), UniProt B7IS44, EC 4.2.1.9
  (2R)-2,3-dihydroxy-3-methylbutanoate => 3-methyl-2-oxobutanoate + H2O [RHEA:24809]
  (2R,3R)-2,3-dihydroxy-3-methylpentanoate => (S)-3-methyl-2-oxopentanoate + H2O [RHEA:27694]
  Cofactors: [2Fe-2S] cluster, Mg(2+)
  Function: Functions in the biosynthesis of branched-chain amino acids. Catalyzes the dehydration of (2R,3R)-2,3-dihydroxy-3-methylpentanoate (2,3-dihydroxy-3-methylvalerate) into 2-oxo-3-methylpentanoate (2-oxo-3-methylvalerate) and of (2R)-2,3-dihydroxy-3-methylbutanoate (2,3-dihydroxyisovalerate) into 2-oxo-3-methylbutanoate (2-oxoisovalerate), the penultimate precursor to L-isoleucine and L-valine, respectively.
  Evidence for the pathway: by sequence model
